Caption: Schematic representation of metabolite labeling from [1-13C]glucose (Glc) or [2,4-13C2]β-hydroxybutyrate (β-HB) in neurons and astrocytes. In astrocytes, 13C-labeled pyruvate C3 (Pyr) follows either the pyruvate dehydrogenase (PDH; •) or the pyruvate carboxylase (PC; ○) pathway, but only the PDH pathway in neurons. This scheme is limited to the first turn of the tricarboxylic acid (TCA) cycle. In neurons, half of the molecules of oxaloacetate (OAA) and aspartate (Asp) are labeled on C2 and the other half on C3 (half symbol). α-KG, α-ketoglutarate; Ala, alanine; Ac-CoA, acetyl-CoA; Glu, glutamate; Gln, glutamine; GABA, γ-aminobutyric acid; Lac, lactate.
Paper: Rapid adaptation of rat brain and liver metabolism to a ketogenic diet: an integrated study using 1H- and 13C-NMR spectroscopy. Maggie Roy, et al. J Cereb Blood Flow Metab. 2015 Jul;35(7):1154-1162. PMC4640267, F2
Pathway figure: Schematic representation of metabolite labeling from [1-13C]glucose (Glc) or [2,4-13C2]Beta-hydroxybutyrate (Beta-HB) in neurons and astrocytes
